Organism: Homo sapiens
Source: UbiBrowser, known E3 ligase substrates

Substrates (4):
- MARCHF7 (membrane associated ring-CH-type finger 7): PMID 18410486
- MDM2 (MDM2 proto-oncogene): PMID 29295817
- ATG14 (autophagy related 14): PMID 37632749
- MAPT (microtubule associated protein tau): PMID 24905733

E3 family: RING
E3 ubiquitin ligase: MARCHF7 (membrane associated ring-CH-type finger 7)
